phenylalanine---tRNA ligase (EC 6.1.1.20): catalytic mechanism

Phenylalanine tRNA synthase is able to catalyse the addition of a phenylalanine residue to the specific tRNA needed to transfer it to the ribosome for protein synthesis. It is a member of the Class II group of amino acid tRNA synthases, which includes Histidine and Serine specific enzymes, as opposed to the Class I group including, among others, Arginine and Lysine specific enzymes. As a consequence, it shows homology with the rest of the Class II group in the residues surrounding the ATP binding site in particular, as well as some overall structural similarity. The enzyme is unusual however because it adds the amino acid to the 2' OH group of the tRNA rather than the 3'OH, the only Class II enzyme so far discovered with this functionality. Currently, there is insufficient evidence to create an exact enzyme mechanism and verify if divalent ions such as magnesium have a role at the active site.
Reference protein: Phenylalanine--tRNA ligase alpha subunit, pheS (P27001) of Thermus thermophilus; Phenylalanine--tRNA ligase beta subunit, pheT (P27002) of Thermus thermophilus
Reaction: L-phenylalanine zwitterion (CHEBI:58095) + AMP 3'-end(1-) residue (CHEBI:78442) + ATP(4-) (CHEBI:30616) => adenosine 5'-monophosphate(2-) (CHEBI:456215) + 3'-(L-phenylalanyl)adenylyl(1-) group (CHEBI:78531) + diphosphate(3-) (CHEBI:33019) + hydron (CHEBI:15378)

Catalytic residues:
- His178 (His178 in PDB 1b7y chain A, CATH 3.30.930.10): electrostatic stabiliser
- Gln218 (Gln218 in PDB 1b7y chain A, CATH 3.30.930.10): electrostatic stabiliser
- Trp149 (Trp149 in PDB 1b7y chain A, CATH 3.30.930.10): electrostatic stabiliser
- Val261 (Val261 in PDB 1b7y chain A, CATH 3.30.930.10): steric role
- Arg204 (Arg204 in PDB 1b7y chain A, CATH 3.30.930.10): electrostatic stabiliser
- Ala314 (Ala314 in PDB 1b7y chain A, CATH 3.30.930.10): steric role

Mechanism proposal 1 (rating 3 of 3): The overall reaction proceeds via two steps. In the first step, the amino acid is activated towards nucleophilic attack by the addition of an AMP molecule to its carboxylic group. This is achieved by a nucleophilic attack of the carboxylic group of the amino acid on the alpha phosphate of ATP, producing a pentavalent phosphate transition state that is stabilised by positively charged residues Arg 204, His178 and Gln 218. This structure collapses into a phenylalanyl-AMP molecule and pyrophosphate. From this position, nucleophilic attack on the amino acid's carboxylic group by the 2'OH group of the attacking tRNA results in the formation of the final product. The discrimination of the enzyme between phenylalanine and tyrosine is achieved by Ala 314 and Val 261 which promotes hydrolysis of the tyrosylAMP which is formed if tyrosine reacts.
Step 1. 
References: Crystal structures of phenylalanyl-tRNA synthetase complexed with phenylalanine and a phenylalanyl-adenylate analogue (PMID:10092459); doi:10.1107/S090744490101321X
